MNXR134268: UDP-galactose:N-acylsphingosine D-galactosyltransferase

Reaction: UDP + a cerebroside = UDP-alpha-D-galactose + Ceramide
Not balanced or not checked.
EC numbers: 2.4.1.47 (N-acylsphingosine galactosyltransferase)

The same reaction in each source database:
- ModelSEED rxn01090 (UDP-galactose:N-acylsphingosine D-galactosyltransferase; R01500; UDP-alpha-D-galactose:N-acylsphingosine D-galactosyltransferase; UDPgalactose:N-acylsphingosine D-galactosyltransferase): UDP-galactose + Ceramide = UDP + Cerebroside
